Fads1 (MGI:MGI:1923517)
Organism: Mus musculus
Type: Gene Ontology causal activity model

Annotated activities:
- Fads1 has acyl-CoA 6-desaturase activity [GO_REF:0000008]
- Fads1 acts causally upstream of or within long-chain fatty acid biosynthetic process [GO_REF:0000008]
- Fads1 acts causally upstream of or within unsaturated fatty acid biosynthetic process [GO_REF:0000008]